A human disease entry

[Genes]
* (ADCL1) ELN (elastin)
* (ADCL2/ARCL1A) FBLN5 (fibulin 5)
* (ADCL3/ARCL3A) ALDH18A1 (aldehyde dehydrogenase 18 family member A1)
* (ARCL1B) EFEMP2 (EGF-like fibulin extracellular matrix protein 2)
* (ARCL1C) LTBP4 (latent transforming growth factor beta binding protein 4)
* (ARCL1D) EFEMP1 (EGF-like fibulin extracellular matrix protein 1)
* (ARCL2A/WSS) ATP6V0A2 (ATPase H+ transporting V0 subunit a2)
* (ARCL2B/ARCL3B) PYCR1 (pyrroline-5-carboxylate reductase 1)
* (ARCL2C) ATP6V1E1 (ATPase H+ transporting V1 subunit E1)
* (ARCL2D) ATP6V1A (ATPase H+ transporting V1 subunit A)
* (ARCL2E) LTBP1 (latent transforming growth factor beta binding protein 1)

[Pathways]
* Cytoskeleton in muscle cells (hsa04820)

[Networks]
* Cytoskeleton in muscle cells (nt06539)
* Lysosome (nt06551)

The disease described above: Cutis laxa
KEGG disease H00557
Category: Congenital malformation

Cutis laxa is a heterogeneous group of connective tissue disorders with variable organ involvement. The most obvious symptom of cutis laxa is loose and sagging skin due to reduced elastic fibers in the dermis. The phenotype of autosomal recessive cutis laxa II includes abnormal growth, developmental delay, and associated skeletal abnormalities. Autosomal recessive cutis laxa III, also known as De Barsy syndrome, is characterized by an aged appearance with distinctive facial features, sparse hair, ophthalmologic abnormalities, and intrauterine growth retardation.

[Subgroups]
* Autosomal dominant cutis laxa (ADCL)
* Autosomal recessive cutis laxa (ARCL)
* Wrinkly skin syndrome (WSS)

[Classification]
* Human diseases in ICD-11 classification > 14 Diseases of the skin > Skin disorders involving specific cutaneous structures > Disorders of the dermis or subcutis > Disorders of cutaneous connective tissue > EE41  Abnormalities of dermal elastin
* Pathway-based classification of diseases > Cellular processes > nt06551  Lysosome
* Pathway-based classification of diseases > Cellular processes > nt06539  Cytoskeleton in muscle cells

[Cross-references]
* ICD-11: EE41.0
* MeSH: D003483
* OMIM: 123700 614434 616603 219100 614437 613177 620780 219200 612940 617402 617403 619451 219150 614438 278250

[References]
* Morava E et al. Autosomal recessive cutis laxa syndrome revisited. Eur J Hum Genet 17:1099-110 (2009) doi:10.1038/ejhg.2009.22
* Gupta N and Phadke SR. Cutis laxa type II and wrinkly skin syndrome: distinct phenotypes. Pediatr Dermatol 23:225-30 (2006) doi:10.1111/j.1525-1470.2006.00222.x
* Callewaert B et al. New insights into the pathogenesis of autosomal-dominant cutis laxa with report of five ELN mutations. Hum Mutat 32:445-55 (2011) PMID:21309044 [ADCL1]
* Markova D et al. Genetic heterogeneity of cutis laxa: a heterozygous tandem duplication within the fibulin-5 (FBLN5) gene. Am J Hum Genet 72:998-1004 (2003) PMID:12618961 [ADCL2]
* Fischer-Zirnsak B et al. Recurrent De Novo Mutations Affecting Residue Arg138 of Pyrroline-5-Carboxylate Synthase Cause a Progeroid Form of Autosomal-Dominant Cutis Laxa. Am J Hum Genet 97:483-92 (2015) PMID:26320891 [ADCL3]
* Loeys B et al. Homozygosity for a missense mutation in fibulin-5 (FBLN5) results in a severe form of cutis laxa. Hum Mol Genet 11:2113-8 (2002) PMID:12189163 [ARCL1A]
* Hucthagowder V et al. Fibulin-4: a novel gene for an autosomal recessive cutis laxa syndrome. Am J Hum Genet 78:1075-80 (2006) PMID:16685658 [ARCL1B]
* Urban Z et al. Mutations in LTBP4 cause a syndrome of impaired pulmonary, gastrointestinal, genitourinary, musculoskeletal, and dermal development. Am J Hum Genet 85:593-605 (2009) PMID:19836010 [ARCL1C]
* Driver SGW et al. Biallelic variants in EFEMP1 in a man with a pronounced connective tissue phenotype. Eur J Hum Genet 28:445-452 (2020) PMID:31792352 [ARCL1D]
* Kornak U et al. Impaired glycosylation and cutis laxa caused by mutations in the vesicular H+-ATPase subunit ATP6V0A2. Nat Genet 40:32-4 (2008) PMID:18157129 [ARCL2A/WSS]
* Reversade B et al. Mutations in PYCR1 cause cutis laxa with progeroid features. Nat Genet 41:1016-21 (2009) PMID:19648921 [ARCL2B/ARCL3B]
* Van Damme T et al. Mutations in ATP6V1E1 or ATP6V1A Cause Autosomal-Recessive Cutis Laxa. Am J Hum Genet 100:216-227 (2017) PMID:28065471 [ARCL2C ARCL2D]
* Pottie L et al. Bi-allelic premature truncating variants in LTBP1 cause cutis laxa syndrome. Am J Hum Genet 108:1095-1114 (2021) PMID:33991472 [ARCL2E]
* Skidmore DL et al. Further expansion of the phenotypic spectrum associated with mutations in ALDH18A1, encoding Delta(1)-pyrroline-5-carboxylate synthase (P5CS). Am J Med Genet A 155A:1848-56 (2011) PMID:21739576 [ARCL3A]
